iCpG-ODN
Mus musculus, Comparative Toxicogenomics Database, MeSH C000626952

Effects on cell and tissue processes:
- iCpG-ODN inhibits the reaction [[Silicon Dioxide results in increased inflammatory response] which results in increased neutrophil migration], in Lung (PMID 34170461)
